Decrease, Ovulation
Key event 488, AOP-Wiki

Level of organisation: Organ
Organ: female gonad
Component: process ovulation (GO:0030728), action decreased
Upstream events: Reduced, Prostaglandins, ovary
Downstream events: Reduced, Reproductive Success

Part of:
- Cyclooxygenase inhibition leading to reproductive dysfunction (AOP 63, as key event)